Reaction catalysed:
- (2E)-geranyl diphosphate + S-adenosyl-L-methionine = (E)-2-methylgeranyl diphosphate + S-adenosyl-L-homocysteine + H(+)
Rhea reactions: (2E)-geranyl diphosphate + S-adenosyl-L-methionine = (E)-2-methylgeranyl diphosphate + S-adenosyl-L-homocysteine + H(+) (RHEA:32519)
Cofactors recorded on its proteins: Mg(2+) (4)

Swiss-Prot proteins (4 in 4 organisms):
- Saccharopolyspora erythraea (strain ATCC 11635 / DSM 40517 / JCM 4748 / NBRC 13426 / NCIMB 8594 / NRRL 2338): SACE_3721 (A4FG18)
- Streptomyces ambofaciens (strain ATCC 23877 / 3486 / DSM 40053 / JCM 4204 / NBRC 12836 / NRRL B-2516): SAM23877_0410 (A3KI18)
- Streptomyces coelicolor (strain ATCC BAA-471 / A3(2) / M145): SCO7701 (Q9F1Y5)
- Streptomyces lasalocidi (Streptomyces lasaliensis): gdpmt (D3KYU3)

This is EC 2.1.1.255, geranyl diphosphate 2-C-methyltransferase.
Other names: 2-methyl-GPP synthase; geranyl pyrophosphate methyltransferase; GPP methyltransferase; GPPMT; MGPPS
Class: Transferases (EC 2.-.-.-) > Transferring one-carbon groups (EC 2.1.-.-) > Methyltransferases (EC 2.1.1.-)
Comments:
- This enzyme, along with EC 4.2.3.118, produces 2-methylisoborneol, an odiferous compound produced by soil microorganisms with a strong earthy/musty odor.
- Formerly EC 2.1.1.n6.
